Organism: Bos taurus
Type: enzyme
EC: 1.-.-.-
General function: Involved in binding
Specific function: N(6)-(L-1,3-dicarboxypropyl)-L-lysine + NAD(+) + H(2)O = L-glutamate + 2-aminoadipate 6-semialdehyde + NADH

Associated metabolites
L-Glutamic acid; Saccharopine; Allysine; NADH

Protein: Probable saccharopine dehydrogenase (gene SCCPDH, UniProt Q3T067, BMDBP00632)